RPL6P10 (Homo sapiens): relations recorded in Comparative Toxicogenomics Database

RPL6P10 is affected by chloropicrin [PMID 26352163].